BRD7
Type: protein
Organism: Homo sapiens
Identifier: Q9NPI1
Protein name: Bromodomain-containing protein 7

Curated causal relations that act on it:
- ATM (Serine-protein kinase ATM) down-regulates the activity of BRD7 by phosphorylation at Ser263 (QKDGTDTsQSGEDGG).
  Evidence (PMID 33101843; Homo sapiens): ATM Directly Phosphorylates BRD7 at Ser 263 Site.